Type: complex
Organism: Homo sapiens

Targets:
[this complex] up-regulates the quantity of sodium(1+) (chemical) by relocalization. PMID 26042603

Regulator: Nax cation channel complex, SCN1B-SCN4B variant
Identifier: SIGNOR-C585
Members: SCN7A, SCN1B, SCN4B